4-hydroxyphenylacetate 3-monooxygenase
KEGG ortholog K23492
Symbol: C2-hpah
EC: 1.14.14.9

Reactions catalysed:
  4-Hydroxyphenylacetate + Oxygen + NADH + H+ <=> 3,4-Dihydroxyphenylacetate + NAD+ + H2O (R02698)

Pathways:
  Tyrosine metabolism (map00350)
  Metabolic pathways (map01100)
  Microbial metabolism in diverse environments (map01120)

Functional classification:
  Enzymes > 1. Oxidoreductases > 1.14  Acting on paired donors, with incorporation or reduction of molecular oxygen > 1.14.14  With reduced flavin or flavoprotein as one donor, and incorporation of one atom of oxygen into the other donor > 1.14.14.9  4-hydroxyphenylacetate 3-monooxygenase

Cross-references:
  COG: COG1960
  GO: 0052881

References:
  Chaiyen P et al. A novel two-protein component flavoprotein hydroxylase. Eur J Biochem 268:5550-61 (2001) doi:10.1046/j.1432-1033.2001.02490.x
  Thotsaporn K et al. Cloning and expression of p-hydroxyphenylacetate 3-hydroxylase from Acinetobacter baumannii: evidence of the divergence of enzymes in the class of two-protein component aromatic hydroxylases. Biochim Biophys Acta 1680:60-6 (2004) doi:10.1016/j.bbaexp.2004.08.003
